MNXR194544: reaction in the MetaNetX namespace

Reaction: 2-oxobutanoate (MNXM159) + L-kynurenine (MNXM733142) = (2S)-2-aminobutanoate (MNXM17054) + 4-(2-aminophenyl)-2,4-dioxobutanoate (MNXM466)
Mass and charge balanced.
Compounds:
- 2-oxobutanoate (MNXM159; chebi:16763), C4H5O3, charge -1, SMILES CCC(=O)C(=O)[O-]
- L-kynurenine (MNXM733142; chebi:57959), C10H12N2O3, charge 0, SMILES NC1=CC=CC=C1C(=O)C[C@H]([NH3+])C(=O)[O-]
- (2S)-2-aminobutanoate (MNXM17054; chebi:74359), C4H9NO2, charge 0, SMILES CC[C@H]([NH3+])C(=O)[O-]
- 4-(2-aminophenyl)-2,4-dioxobutanoate (MNXM466; chebi:58147), C10H8NO4, charge -1, SMILES NC1=C(C(=O)CC(=O)C(=O)[O-])C=CC=C1

The same reaction in each source database:
- Rhea 66048: 2-oxobutanoate + L-kynurenine = 4-(2-aminophenyl)-2,4-dioxobutanoate + (2S)-2-aminobutanoate
